RDL1 (SGD:S000005811)
GO-CAM causal activity model. Organism: Saccharomyces cerevisiae S288C.

Annotated activities:
- RDL1 has thiosulfate-cyanide sulfurtransferase activity [PMID 24981631]
Other statements:
- RDL1 (located in endoplasmic reticulum) [PMID 14562095]
- RDL1 (located in mitochondrial outer membrane) [PMID 16407407]
- RDL1 (located in mitochondrion) [PMID 16823961]